TRNA-queuosine biosynthesis in Gloeobacter violaceus (strain ATCC 29082 / PCC 7421)

Class: tRNA modification

Member: S-adenosylmethionine:tRNA ribosyltransferase-isomerase, gene queA (glr3587), UniProt Q7NFD9, EC 2.4.99.17
  7-aminomethyl-7-carbaguanosine(34) in tRNA + S-adenosyl-L-methionine = epoxyqueuosine(34) in tRNA + adenine + L-methionine + 2 H(+) [RHEA:32155]
  Location: Cytoplasm
  Function: Transfers and isomerizes the ribose moiety from AdoMet to the 7-aminomethyl group of 7-deazaguanine (preQ1-tRNA) to give epoxyqueuosine (oQ-tRNA).
  Evidence for the pathway: by sequence model
Member: NADPH-dependent 7-cyano-7-deazaguanine reductase, gene queF (gll3593), UniProt Q7NFD3, EC 1.7.1.13
  7-aminomethyl-7-carbaguanine + 2 NADP(+) = 7-cyano-7-carbaguanine + 2 NADPH + 3 H(+) [RHEA:13409]
  Location: Cytoplasm
  Function: Catalyzes the NADPH-dependent reduction of 7-cyano-7-deazaguanine (preQ0) to 7-aminomethyl-7-deazaguanine (preQ1).
  Evidence for the pathway: by sequence model
Member: Epoxyqueuosine reductase, gene queG (gll1464), UniProt Q7NKL3, EC 1.17.99.6
  epoxyqueuosine(34) in tRNA + AH2 = queuosine(34) in tRNA + A + H2O [RHEA:32159]
  Cofactors: cob(II)alamin, [4Fe-4S] cluster
  Location: Cytoplasm
  Evidence for the pathway: by sequence model
Member: Queuine tRNA-ribosyltransferase, gene tgt (glr0802), UniProt Q7NMG4, EC 2.4.2.29
  7-aminomethyl-7-carbaguanine + guanosine(34) in tRNA = 7-aminomethyl-7-carbaguanosine(34) in tRNA + guanine [RHEA:24104]
  Cofactors: Zn(2+)
  Function: Catalyzes the base-exchange of a guanine (G) residue with the queuine precursor 7-aminomethyl-7-deazaguanine (PreQ1) at position 34 (anticodon wobble position) in tRNAs with GU(N) anticodons (tRNA-Asp, -Asn, -His and -Tyr). Catalysis occurs through a double-displacement mechanism. The nucleophile active site attacks the C1' of nucleotide 34 to detach the guanine base from the RNA, forming a covalent enzyme-RNA intermediate. The proton acceptor active site deprotonates the incoming PreQ1, allowing a nucleophilic attack on the C1' of the ribose to form the product. After dissociation, two additional enzymatic reactions on the tRNA convert PreQ1 to queuine (Q), resulting in the hypermodified nucleoside queuosine (7-(((4,5-cis-dihydroxy-2-cyclopenten-1-yl)amino)methyl)-7-deazaguanosine).
  Evidence for the pathway: by sequence model
